SKF 105111
organism not stated, Comparative Toxicogenomics Database, MeSH C473295

SKF 105111 results in decreased activity of protein:
- SRD5A1, SRD5A2 (PMID 12957225)
